Metabolic pathway for triacylglycerol (TAG) synthesis
Snf1 Is a Regulator of Lipid Accumulation in Yarrowia lipolytica. John Seip, et al. Appl Environ Microbiol. 2013 Dec;79(23):7360-7370. PMC3837744, Fig 4

Metabolic pathway for triacylglycerol (TAG) synthesis. Based on microarray and qRT-PCR analyses (), genes that were differentially upregulated in the Ylsnf1 mutant are shown. FBP, fructose 1,6-bisphosphate; GAD-3-P, glycerol aldehyde 3-phosphate; DHAP, dihydroxyacetone phosphate.
